# Nuclear mitotic cohesin complex
Organism: Schizosaccharomyces pombe 972h-
Complex Portal accession: CPX-26544

Required for sister chromatid cohesion during cell division, which enables cells to attach sister kinetochores to microtubules with opposing polarity (bi-orientation) and subsequently resists the tendency of these microtubules to pull chromatids toward opposite spindle poles. Before the commencement of replication, the cohesin complex is loaded onto DNA. The arms of the psm1/3 (SMC1/3) molecules embrace the DNA, forming a ring of approx. 40 nm diameter. The head domains of psm1 and psm3 are locked together by rad21/SCC1. Cohesion might be generated as the replication fork passes through the ring, entrapping both sister chromatids inside. At the metaphase to anaphase transition, rad211 is cleaved by separase, thereby opening the lock of the psm1/3 head domains. The ring opens and sister chromatids can be pulled to opposite spindle poles.

Properties: The two SMC subunits, psm1/SMC1 and psm3/SMC3 form a stable heterodimer via hinge domains situated at one end of the long antiparallel coiled-coil domains. At the other ends of the SMC coiled-coil domains lie the ATPase heads. A kleisin subunit, rad21/scc1, bridges the two ATPase heads to complete the cohesin ring.

Gene Ontology: establishment of mitotic sister chromatid cohesion (GO:0034087); nucleus (GO:0005634); chromatin binding (GO:0003682); mitotic cohesin complex (GO:0030892)

Components:
- psc3 (Cohesin subunit psc3, UniProt O13816)
- psm3 (Structural maintenance of chromosomes protein 3, UniProt O42649)
- psm1 (Structural maintenance of chromosomes protein 1, UniProt O94383)
- rad21 (Cohesin subunit rad21, UniProt P30776)

Evidence: biological system reconstruction evidence based on inference from background scientific knowledge used in manual assertion (ECO:0005547)
References: PMID 26687354, PMID 12750522, PMID 11069892, PMID 40193710